Reaction: beta-D-GlcA2S-(1->4)-alpha-D-GlcNAc6S-(1->4)-D-GlcA + N-acetyl-D-glucosamine = (GlcA)2(GlcNAc)2(S)2 + H2O
Not balanced or not checked.
Compounds:
- beta-D-GlcA2S-(1->4)-alpha-D-GlcNAc6S-(1->4)-D-GlcA (MNXM103137; chebi:65143), C20H31NO24S2, charge 0, SMILES CC(=O)N[C@H]1[C@@H](O[C@H]2[C@H](O)[C@@H](O)C(O)O[C@@H]2C(=O)O)O[C@H](COS(=O)(=O)O)[C@@H](O[C@@H]2O[C@H](C(=O)O)[C@@H](O)[C@H](O)[C@H]2OS(=O)(=O)O)[C@@H]1O
- N-acetyl-D-glucosamine (MNXM1105935; chebi:506227), C8H15NO6, charge 0, SMILES CC(=O)N[C@H]1C(O)O[C@H](CO)[C@@H](O)[C@@H]1O
- (GlcA)2(GlcNAc)2(S)2 (MNXM174055; seedM:cpd21730)
- H2O (WATER; mnx:WATER), H2O, charge 0, SMILES [H]O[H]

The same reaction in each source database:
- ModelSEED: H2O + (GlcA)2(GlcNAc)2(S)2 = N-Acetyl-D-glucosamine + (GlcA)2(GlcNAc)1(S)2

Names: R_R07816_c

Source identifiers: ModelSEED rxn31536
MetaNetX MNXR179873
